PD-1/PD-L1+PD-L2 signaling pathway
Current progress and prospect of immune checkpoint inhibitors in hepatocellular carcinoma. Zhu Zeng, et al. Oncol Lett. 2020 Oct;20(4):45. PMC7412709, F1

PD-1/PD-L1+PD-L2 signaling pathway. PD-1, programmed death receptor 1; PD-L1, programmed death ligand 1; TCR, T cell receptor; MHC, major histocompatibility complex.

Text mining of the figure suggests these Homo sapiens genes: PDCD1, TRA, TRB, TRD, TRG, CD274, PDCD1LG2
